Is the urea cycle involved in Alzheimer’s disease?
Is the urea cycle involved in Alzheimer’s disease?. Franck Hansmannel, et al. J Alzheimers Dis. ;21(3):1013-1021. PMC2945690, F1

Urea cycle is associated with the citrulline NO pathway (in bold lines) and connected to the polyamines synthesis. (ASL: Arginosuccinate Lyase; ASS: Arginosuccinate synthase; CPS1: Carbamylphosphate synthase; GS: Glutamine Synthase; NOS: NO synthase; ODC: Ornithine decarboxylase; OTC: Ornithine transcarbamylase.)
